leinamycin E (cpd47113) in ModelSEED biochemistry

formula C22H27N2O4S3, charge -1, mass 479.646; SMILES C/C1=C\CC(=O)/C=C/C=C\c2csc(n2)[C@@H](C)NC(=O)C[C@H](SS)C([C@@H](C)C(=O)[O-])C1; InChIKey MQQYWISTTZEFMZ-BUDGZHEESA-M

MetaCyc CPD-25389

Formed in:
- leinamycin biosynthesis intermediate 5 <=> H+ + Polyketide-ACP-Proteins + leinamycin E (rxn58513)
Consumed in:
- O2 + 2 H+ + 2 Reduced-ferredoxins + leinamycin E <=> H2O + 2 Oxidized-ferredoxins + leinamycin Z2 (rxn58193)